Pathway figure: Regulation of AMPK signaling in DM1 muscle
Paper: Pharmacological and physiological activation of AMPK improves the spliceopathy in DM1 mouse muscles. Aymeric Ravel-Chapuis, et al. Hum Mol Genet. 2018 Oct 1;27(19):3361-3376. PMC6140770, Figure 9
Candidate Homo sapiens genes, from OCR of the figure and alias matching: SIRT1, STAU1, MBNL1, DMPK

Caption: Regulation of AMPK signaling in DM1 muscle. AMPK signaling is repressed in DM1 muscle. Pharmacological (AICAR or RSV) or physiological (exercise) activation of the AMPK pathway has a beneficial impact on DM1. It promotes the slower, more oxidative muscle phenotype, and improves DM1 muscle histology by decreasing muscle fiber hypertrophy and central nucleation. It also triggers a decrease in nuclear CUGexp RNA aggregation, a rescue in RNA-binding misregulation and a correction of alternative splicing towards wild-type conditions.
